Kinetic measurements of one enzymatic reaction
Streptomyces clavuligerus: deacetoxycephalosporin-C synthase (EC 1.14.20.1), cefE (P18548). Source: Studies on the active site of deacetoxycephalosporin C synthase (PMID 10222202).
  forward direction; recombinant; pH 7.5, 22 °C; Km(Penicillin N) 6.6e-06 ± 8e-07 M, kcat 0.42 ± 0.05 s^-1, concentration(Penicillin N) 0 to 0.001 M, Vmax 1.212e-05 ± 1.433e-06 mol s^-1 g^-1, concentration(2-Oxoglutarate) 0.01 M

Reaction: O2 + 2-Oxoglutarate + Penicillin N <-> H2O + CO2 + Succinate + Deacetoxycephalosporin C (SABIO-RK)